Proposed mechanism of diet-induced fibrosis in transplanted kidneys
Diet-induced increase in plasma oxidized LDL promotes early fibrosis in a renal porcine auto-transplantation model. Nicolas Chatauret, et al. J Transl Med. 2014;12:76-76. PMC3994364, Figure 7

Proposed mechanism of diet-induced fibrosis in transplanted kidneys. In normocholesterolemic condition, transplantation leads to an increase in TGFβ levels resulting in an increase in vimentin positive tubules and collagen production which are both involved in fibrosis development. Data from this study indicate that the increase in plasma OxLDL levels induced by high-fat diet leads to LOX-1 pathway activation by ligand fixation and promotes an increase in LOX-1 protein content via either Ox-LDL alone or TGFβ stimulation in artery endothelial cells, which in turn over-activates the TGFβ signaling pathway. This activation acts in synergy with transplantation to increase fibrosis development.

Possible Homo sapiens genes, matched automatically to the figure's text: TGFB1, TGFB2, OLR1, TGFB3
